Candidate Homo sapiens genes, from OCR of the figure and alias matching: MYD88, IRF5, IRF7, STAT4
Candidate Mus musculus genes, from OCR of the figure and alias matching: Myd88, Irf5, Irf7, Ifna, Stat4

Caption: Schematic diagram of various ways the type I IFN pathway is modulated in SLE. Nucleic acid containing immune complexes formed by SLE-associated autoantibodies are taken up by plasmacytoid dendritic cells. Genetic variants in IRF5 and IRF7 can result in greater type I IFN production, particularly in those patients with autoantibodies. Type I IFN then signals through the IFNAR receptor, and polymorphisms such as the SLE-associated STAT4 allele result in augmented signaling downstream of the receptor. Polymorphisms in regulatory molecules, such as ILT3, can result in defective function and decreased ability to negatively regulate inflammatory pathways. In many patients, this multifactorial process leads to persistent dysregulation of the IFN pathway at multiple locations.
Paper: Type I interferon in the pathogenesis of systemic lupus erythematosus. Mariana Postal, et al. Curr Opin Immunol. ;67:87-94. PMC8054829, F1
Pathway figure: Type I interferon in the pathogenesis of systemic lupus erythematosus
